Reaction: 4 PMF [side 1] + H(+) [side 1] + ADP [side 1] + phosphate [side 1] = 4 PMF [side 2] + ATP [side 1] + H2O [side 1]
Mass and charge balanced. Transport between compartments.

The same reaction in each source database:
- ModelSEED: ADP [inside] + Phosphate [inside] + 5 H+ [inside] = H2O [inside] + ATP [inside] + 4 H+ [outside]

Names: Complex_V

Source identifiers: ModelSEED rxn30646
MetaNetX MNXR179320
